L-threonine biosynthesis in Salmonella schwarzengrund (strain CVM19633)

Class: Amino-acid biosynthesis

Sub-pathway: L-threonine from L-aspartate
Step 4 of 5: Homoserine kinase, gene thrB (SeSA_A0003), UniProt B4TVY5, EC 2.7.1.39
  L-homoserine + ATP = O-phospho-L-homoserine + ADP + H(+) [RHEA:13985]
  Location: Cytoplasm
  Evidence for the pathway: by sequence model
